Caption: Simplified metabolic pathways of glycerol fermentation. Fdox and Fdred stand for the oxidised and reduced form of ferredoxin, respectively. Numbers displayed on each pathway refer to reactions provided in Table 1. Adapted from Moscoviz, Toledo‐Alarcón, et al. (2016)
Paper: Microbial Conversion of Glycerol Into 1,3‐Propanediol by Fermentation: Review of Fundamentals and Operational Strategies. María Fernanda Pérez‐Bernal, et al. Microb Biotechnol. 2025 Nov;18(11). PMC12618859, F1
Pathway figure: Simplified metabolic pathways of glycerol fermentation
